One subsystem of Ankrah2021 - Genome scale metabolic model of Drosophila gut microbe Acetobacter fabarum (BioModels MODEL2002040002), a genome-scale metabolic model of Acetobacter fabarum: 5 reactions and 5 genes.

- D-Ribulose 5-phosphate <=> D-Arabinose 5-phosphate in the cytoplasm. Arabinose-5-phosphate isomerase (EC 5.3.1.13), encoded by HK20_09915.
- 2-Methylcitrate => cis-2-Methylaconitate + H2O in the cytoplasm. 2-methylcitrate dehydratase (EC 4.2.1.79), encoded by HK20_00390.
- D-Galactarate => 5-Dehydro-4-deoxy-D-glucarate + H2O in the cytoplasm. Galactarate dehydratase (EC 4.2.1.42), encoded by HK20_04900.
- gamma-glutamyl-gamma-butyraldehyde + H2O + Nicotinamide adenine dinucleotide phosphate <=> gamma-glutamyl-gamma aminobutyric acid + 2 H+ + Nicotinamide adenine dinucleotide phosphate - reduced in the cytoplasm. Gamma-glutamyl-gamma aminobutyric acid dehydrogenase (EC 1.2.1.-), encoded by HK20_07210.
- 2-hydroxycyclohepta-1,4,6-triene-1-carboxyl-CoA + H2O => 2-hydroxycyclohepta-1,4,6-triene-1-carboxylate + Coenzyme A in the cytoplasm. 2-hydroxycyclohepta-1,4,6-triene-1-carboxyl-CoA thioesterase, encoded by HK20_00430.

Subsystem: Alternate Carbon Metabolism